MNXR178702: TRANS-RXNAVI-26408.ce.brachyexp.THREO-DS-ISO-CITRATE_THREO-DS-ISO-CITRATE

Reaction: D-threo-isocitrate [side 1] = D-threo-isocitrate [side 2]
Mass and charge balanced. Transport between compartments.
Compounds:
- D-threo-isocitrate (MNXM162; chebi:15562), C6H5O7, charge -3, SMILES O=C([O-])C[C@H](C(=O)[O-])[C@@H](O)C(=O)[O-]

The same reaction in each source database:
- ModelSEED rxn29365 (TRANS-RXNAVI-26408.ce.brachyexp.THREO-DS-ISO-CITRATE_THREO-DS-ISO-CITRATE): D-threo-Isocitric acid [outside] = D-threo-Isocitric acid [inside]
- ModelSEED rxn30706 (ICitEquiv): D-threo-Isocitric acid [outside] = D-threo-Isocitric acid [inside]
- ModelSEED rxn31200 (R_TCX16): D-threo-Isocitric acid [inside] = D-threo-Isocitric acid [outside]
